Organism: Homo sapiens

Regulation collected from pathway and interaction resources:
BIRC6+RPS27A complex activates [this gene product] [SIGNOR; PMID 34199813]
BIRC6+UBA52 complex activates [this gene product] [SIGNOR; PMID 34199813]
BIRC6+UBB complex activates [this gene product] [SIGNOR; PMID 34199813]
BIRC6+UBC complex activates [this gene product] [SIGNOR; PMID 34199813]
RPS27A+UBE2A complex activates [this gene product] [SIGNOR; PMID 34199813]
RPS27A+UBE2B complex activates [this gene product] [SIGNOR; PMID 34199813]
RPS27A+UBE2C complex activates [this gene product] [SIGNOR; PMID 34199813]
RPS27A+UBE2D1 complex activates [this gene product] [SIGNOR; PMID 34199813]
RPS27A+UBE2D2 complex activates [this gene product] [SIGNOR; PMID 34199813]
RPS27A+UBE2D3 complex activates [this gene product] [SIGNOR; PMID 34199813]
RPS27A+UBE2D4 complex activates [this gene product] [SIGNOR; PMID 34199813]
RPS27A+UBE2E1 complex activates [this gene product] [SIGNOR; PMID 34199813]
RPS27A+UBE2E2 complex activates [this gene product] [SIGNOR; PMID 34199813]
RPS27A+UBE2E3 complex activates [this gene product] [SIGNOR; PMID 34199813]
RPS27A+UBE2G1 complex activates [this gene product] [SIGNOR; PMID 34199813]
RPS27A+UBE2G2 complex activates [this gene product] [SIGNOR; PMID 34199813]
RPS27A+UBE2H complex activates [this gene product] [SIGNOR; PMID 34199813]
RPS27A+UBE2I complex activates [this gene product] [SIGNOR; PMID 34199813]
RPS27A+UBE2J1 complex activates [this gene product] [SIGNOR; PMID 34199813]
RPS27A+UBE2J2 complex activates [this gene product] [SIGNOR; PMID 34199813]
RPS27A+UBE2K complex activates [this gene product] [SIGNOR; PMID 34199813]
RPS27A+UBE2L3 complex activates [this gene product] [SIGNOR; PMID 34199813]
RPS27A+UBE2L5 complex activates [this gene product] [SIGNOR; PMID 34199813]
RPS27A+UBE2L6 complex activates [this gene product] [SIGNOR; PMID 34199813]
RPS27A+UBE2M complex activates [this gene product] [SIGNOR; PMID 34199813]
RPS27A+UBE2N complex activates [this gene product] [SIGNOR; PMID 34199813]
RPS27A+UBE2NL complex activates [this gene product] [SIGNOR; PMID 34199813]
RPS27A+UBE2Q1 complex activates [this gene product] [SIGNOR; PMID 34199813]
RPS27A+UBE2Q2 complex activates [this gene product] [SIGNOR; PMID 34199813]
RPS27A+UBE2R2 complex activates [this gene product] [SIGNOR; PMID 34199813]
RPS27A+UBE2S complex activates [this gene product] [SIGNOR; PMID 34199813]
RPS27A+UBE2T complex activates [this gene product] [SIGNOR; PMID 34199813]
RPS27A+UBE2U complex activates [this gene product] [SIGNOR; PMID 34199813]
RPS27A+UBE2V1 complex activates [this gene product] [SIGNOR; PMID 34199813]
RPS27A+UBE2V2 complex activates [this gene product] [SIGNOR; PMID 34199813]
RPS27A+UBE2W complex activates [this gene product] [SIGNOR; PMID 34199813]
RPS27A+UBE2Z complex activates [this gene product] [SIGNOR; PMID 34199813]
UBA52+UBE2A complex activates [this gene product] [SIGNOR; PMID 34199813]
UBA52+UBE2B complex activates [this gene product] [SIGNOR; PMID 34199813]
UBA52+UBE2C complex activates [this gene product] [SIGNOR; PMID 34199813]
UBA52+UBE2D1 complex activates [this gene product] [SIGNOR; PMID 34199813]
UBA52+UBE2D2 complex activates [this gene product] [SIGNOR; PMID 34199813]
UBA52+UBE2D3 complex activates [this gene product] [SIGNOR; PMID 34199813]
UBA52+UBE2D4 complex activates [this gene product] [SIGNOR; PMID 34199813]
UBA52+UBE2E1 complex activates [this gene product] [SIGNOR; PMID 34199813]
UBA52+UBE2E2 complex activates [this gene product] [SIGNOR; PMID 34199813]
UBA52+UBE2E3 complex activates [this gene product] [SIGNOR; PMID 34199813]
UBA52+UBE2G1 complex activates [this gene product] [SIGNOR; PMID 34199813]
UBA52+UBE2G2 complex activates [this gene product] [SIGNOR; PMID 34199813]
UBA52+UBE2H complex activates [this gene product] [SIGNOR; PMID 34199813]
UBA52+UBE2I complex activates [this gene product] [SIGNOR; PMID 34199813]
UBA52+UBE2J1 complex activates [this gene product] [SIGNOR; PMID 34199813]
UBA52+UBE2J2 complex activates [this gene product] [SIGNOR; PMID 34199813]
UBA52+UBE2K complex activates [this gene product] [SIGNOR; PMID 34199813]
UBA52+UBE2L3 complex activates [this gene product] [SIGNOR; PMID 34199813]
UBA52+UBE2L5 complex activates [this gene product] [SIGNOR; PMID 34199813]
UBA52+UBE2L6 complex activates [this gene product] [SIGNOR; PMID 34199813]
UBA52+UBE2M complex activates [this gene product] [SIGNOR; PMID 34199813]
UBA52+UBE2N complex activates [this gene product] [SIGNOR; PMID 34199813]
UBA52+UBE2NL complex activates [this gene product] [SIGNOR; PMID 34199813]
UBA52+UBE2Q1 complex activates [this gene product] [SIGNOR; PMID 34199813]
UBA52+UBE2Q2 complex activates [this gene product] [SIGNOR; PMID 34199813]
UBA52+UBE2R2 complex activates [this gene product] [SIGNOR; PMID 34199813]
UBA52+UBE2S complex activates [this gene product] [SIGNOR; PMID 34199813]
UBA52+UBE2T complex activates [this gene product] [SIGNOR; PMID 34199813]
UBA52+UBE2U complex activates [this gene product] [SIGNOR; PMID 34199813]
UBA52+UBE2V1 complex activates [this gene product] [SIGNOR; PMID 34199813]
UBA52+UBE2V2 complex activates [this gene product] [SIGNOR; PMID 34199813]
UBA52+UBE2W complex activates [this gene product] [SIGNOR; PMID 34199813]
UBA52+UBE2Z complex activates [this gene product] [SIGNOR; PMID 34199813]
UBB+UBE2A complex activates [this gene product] [SIGNOR; PMID 34199813]
UBB+UBE2B complex activates [this gene product] [SIGNOR; PMID 34199813]
UBB+UBE2C complex activates [this gene product] [SIGNOR; PMID 34199813]
UBB+UBE2D1 complex activates [this gene product] [SIGNOR; PMID 34199813]
UBB+UBE2D2 complex activates [this gene product] [SIGNOR; PMID 34199813]
UBB+UBE2D3 complex activates [this gene product] [SIGNOR; PMID 34199813]
UBB+UBE2D4 complex activates [this gene product] [SIGNOR; PMID 34199813]
UBB+UBE2E1 complex activates [this gene product] [SIGNOR; PMID 34199813]
UBB+UBE2E2 complex activates [this gene product] [SIGNOR; PMID 34199813]
UBB+UBE2E3 complex activates [this gene product] [SIGNOR; PMID 34199813]
UBB+UBE2G1 complex activates [this gene product] [SIGNOR; PMID 34199813]
UBB+UBE2G2 complex activates [this gene product] [SIGNOR; PMID 34199813]
UBB+UBE2H complex activates [this gene product] [SIGNOR; PMID 34199813]
UBB+UBE2I complex activates [this gene product] [SIGNOR; PMID 34199813]
UBB+UBE2J1 complex activates [this gene product] [SIGNOR; PMID 34199813]
UBB+UBE2J2 complex activates [this gene product] [SIGNOR; PMID 34199813]
UBB+UBE2K complex activates [this gene product] [SIGNOR; PMID 34199813]
UBB+UBE2L3 complex activates [this gene product] [SIGNOR; PMID 34199813]
UBB+UBE2L5 complex activates [this gene product] [SIGNOR; PMID 34199813]
UBB+UBE2L6 complex activates [this gene product] [SIGNOR; PMID 34199813]
UBB+UBE2M complex activates [this gene product] [SIGNOR; PMID 34199813]
UBB+UBE2N complex activates [this gene product] [SIGNOR; PMID 34199813]
UBB+UBE2NL complex activates [this gene product] [SIGNOR; PMID 34199813]
UBB+UBE2Q1 complex activates [this gene product] [SIGNOR; PMID 34199813]
UBB+UBE2Q2 complex activates [this gene product] [SIGNOR; PMID 34199813]
UBB+UBE2R2 complex activates [this gene product] [SIGNOR; PMID 34199813]
UBB+UBE2S complex activates [this gene product] [SIGNOR; PMID 34199813]
UBB+UBE2T complex activates [this gene product] [SIGNOR; PMID 34199813]
UBB+UBE2U complex activates [this gene product] [SIGNOR; PMID 34199813]
UBB+UBE2V1 complex activates [this gene product] [SIGNOR; PMID 34199813]
UBB+UBE2V2 complex activates [this gene product] [SIGNOR; PMID 34199813]
UBB+UBE2W complex activates [this gene product] [SIGNOR; PMID 34199813]
UBB+UBE2Z complex activates [this gene product] [SIGNOR; PMID 34199813]
UBC+UBE2A complex activates [this gene product] [SIGNOR; PMID 34199813]
UBC+UBE2B complex activates [this gene product] [SIGNOR; PMID 34199813]
UBC+UBE2C complex activates [this gene product] [SIGNOR; PMID 34199813]
UBC+UBE2D1 complex activates [this gene product] [SIGNOR; PMID 34199813]
UBC+UBE2D2 complex activates [this gene product] [SIGNOR; PMID 34199813]
UBC+UBE2D3 complex activates [this gene product] [SIGNOR; PMID 34199813]
UBC+UBE2D4 complex activates [this gene product] [SIGNOR; PMID 34199813]
UBC+UBE2E1 complex activates [this gene product] [SIGNOR; PMID 34199813]
UBC+UBE2E2 complex activates [this gene product] [SIGNOR; PMID 34199813]
UBC+UBE2E3 complex activates [this gene product] [SIGNOR; PMID 34199813]
UBC+UBE2G1 complex activates [this gene product] [SIGNOR; PMID 34199813]
UBC+UBE2G2 complex activates [this gene product] [SIGNOR; PMID 34199813]
UBC+UBE2H complex activates [this gene product] [SIGNOR; PMID 34199813]
UBC+UBE2I complex activates [this gene product] [SIGNOR; PMID 34199813]
UBC+UBE2J1 complex activates [this gene product] [SIGNOR; PMID 34199813]
UBC+UBE2J2 complex activates [this gene product] [SIGNOR; PMID 34199813]
UBC+UBE2K complex activates [this gene product] [SIGNOR; PMID 34199813]
UBC+UBE2L3 complex activates [this gene product] [SIGNOR; PMID 34199813]
UBC+UBE2L5 complex activates [this gene product] [SIGNOR; PMID 34199813]
UBC+UBE2L6 complex activates [this gene product] [SIGNOR; PMID 34199813]
UBC+UBE2M complex activates [this gene product] [SIGNOR; PMID 34199813]
UBC+UBE2N complex activates [this gene product] [SIGNOR; PMID 34199813]
UBC+UBE2NL complex activates [this gene product] [SIGNOR; PMID 34199813]
UBC+UBE2Q1 complex activates [this gene product] [SIGNOR; PMID 34199813]
UBC+UBE2Q2 complex activates [this gene product] [SIGNOR; PMID 34199813]
UBC+UBE2R2 complex activates [this gene product] [SIGNOR; PMID 34199813]
UBC+UBE2S complex activates [this gene product] [SIGNOR; PMID 34199813]
UBC+UBE2T complex activates [this gene product] [SIGNOR; PMID 34199813]
UBC+UBE2U complex activates [this gene product] [SIGNOR; PMID 34199813]
UBC+UBE2V1 complex activates [this gene product] [SIGNOR; PMID 34199813]
UBC+UBE2V2 complex activates [this gene product] [SIGNOR; PMID 34199813]
UBC+UBE2W complex activates [this gene product] [SIGNOR; PMID 34199813]
UBC+UBE2Z complex activates [this gene product] [SIGNOR; PMID 34199813]
E2F4 (Transcription factor E2F4) regulates transcription of [this gene product] [HTRIdb; PMID 17531812]
Binding partners, no direction known: APP [HINT, InnateDB; PMID 21244100, 21832049]; CSNK2A2 [HuRI, IntAct; PMID 25416956, 31515488, 32296183]; EHHADH [HINT, HuRI, IntAct; PMID 33961781, 25416956, 31515488, 32296183]; IKBKG [InnateDB, Lit-BM-17; PMID 20098747]; MPP3 [HPRD, SPIKE; PMID 16169070]; NCK2 [HuRI, IntAct; PMID 25416956, 32296183]; TLE5 [HuRI, InnateDB; PMID 25416956]; TRIM17 [HuRI, IntAct; PMID 22493164, 32296183]; [this gene product] [HINT, HuRI, IntAct, Lit-BM-17; PMID 17893151, 22493164, 25416956, 32296183]; ZBTB24 [HuRI, IntAct; PMID 25416956, 32296183]; ZBTB48 [HuRI, IntAct; PMID 21516116, 32296183]; ZBTB8A [HuRI, IntAct, SPIKE; PMID 16189514, 32296183]; ZFP2 [HuRI, IntAct; PMID 25416956, 32296183]; ZNF250 [HuRI, IntAct; PMID 25416956, 32296183]; ZNF263 [HINT, HPRD, HuRI, IntAct, SPIKE; PMID 33961781, 16189514, 32296183]; ZNF264 [HINT, HuRI, IntAct; PMID 33961781, 32296183]; ZNF408 [HINT, HuRI, IntAct; PMID 33961781, 32296183]; ZNF417 [HuRI, IntAct; PMID 25416956, 32296183]; ZNF460 [HINT, HuRI, IntAct; PMID 33961781, 32296183]; ZNF473 [HPRD, HuRI, IntAct, SPIKE; PMID 16189514, 31515488, 32296183]; ZNF490 [HuRI, IntAct; PMID 25416956, 31515488, 32296183]; ZNF587 [HuRI, IntAct; PMID 25416956, 32296183]; ZNF670 [HuRI, IntAct; PMID 25416956, 32296183]

Intercellular roles and location: intracellular

Target: TRIM41
Identifier: Q8WV44
Protein name: E3 ubiquitin-protein ligase TRIM41